L-methionine cycle (Dmel)
Organism: Drosophila melanogaster
Type: Gene Ontology causal activity model
GO term S-adenosylnethionine cycle under review, likely to be replaced by L-methionine cycle
S-adenosyl-L-homocysteine can be produced by various methyltransferases, gnmt is one example.
Gene products: Ahcy, Bhmt, Gnmt, Sams

Activities:
1. glycine N-methyltransferase activity, enabled by Gnmt [sequence similarity: GO_REF:0000024]
   S-adenosyl-L-methionine zwitterion => S-adenosyl-L-homocysteine zwitterion
   occurs in: cytosol [GO_REF:0000024]
   part of: L-methionine cycle [PMID 24746817]
2. adenosylhomocysteinase activity, enabled by Ahcy [direct assay: PMID 40971386]
   S-adenosyl-L-homocysteine zwitterion => L-homocysteine zwitterion
   occurs in: cytosol [GO_REF:0000024]
   part of: L-methionine cycle [PMID 27313316]
3. S-methylmethionine-homocysteine S-methyltransferase activity, enabled by Bhmt [sequence similarity: GO_REF:0000024]
   L-homocysteine zwitterion => L-methionine zwitterion
   occurs in: cytosol [GO_REF:0000024]
   part of: L-methionine cycle [PMID 37298625]
4. methionine adenosyltransferase activity, enabled by Sams [sequence similarity: GO_REF:0000024]
   L-methionine zwitterion => S-adenosyl-L-methionine zwitterion
   occurs in: cytosol [GO_REF:0000024]
   part of: L-methionine cycle [PMID 35379840]